Source: MetaCyc pathway diagram

Processes:
1. a CDP-diacylglycerol + sn-glycerol 3-phosphate => 1-(3-sn-phosphatidyl)-sn-glycerol 3-phosphate + CMP + H+
   catalysed by: phosphatidylglycerolphosphate synthase [mitochondrion] (needs or is activated by Mn2+ [mitochondrion], Triton X-100 [mitochondrion]); PgsA [plasma membrane] (needs or is activated by Mg2+ [plasma membrane]) (inhibited by sn-glycerol 3-phosphate [plasma membrane], Ca2+ [plasma membrane], a CDP-diacylglycerol [plasma membrane], L-glyceraldehyde 3-phosphate [plasma membrane]); PGPS1 (needs or is activated by Mn2+ [chloroplast], Triton X-100 [chloroplast]) (inhibited by Ca2+ [chloroplast]); PgsA; phosphatidylglycerolphosphate synthase (needs or is activated by Mn2+, Triton X-100) (inhibited by Ca2+); mitochondrial CDP-diacylglycerol--glycerol-3-phosphate 3-phosphatidyltransferase
2. 1-(3-sn-phosphatidyl)-sn-glycerol 3-phosphate + H2O => phosphate + an L-1-phosphatidyl-sn-glycerol
   catalysed by: PgpB [plasma membrane]; PgpB; PgpC [plasma membrane] (needs or is activated by Mg2+ [plasma membrane]) (inhibited by Hg2+ [plasma membrane], NaF [plasma membrane], phosphate [plasma membrane]); PgpA [plasma membrane]; phosphatidylglycerolphosphate phosphatase [mitochondrion] (needs or is activated by Mg2+ [mitochondrion]) (inhibited by Mn2+ [mitochondrion], Triton X-100 [mitochondrion])
3. an L-1-phosphatidyl-sn-glycerol + an L-1-phosphatidylethanolamine => ethanolamine + a cardiolipin
   catalysed by: ClsC [membrane]

This is the pathway cardiolipin biosynthesis III

Identifier: PWY0-1545
